# Retinoic acid receptor-α
Class: nuclear hormone receptor
Family: 1B. Retinoic acid receptors
Genes: human RARA; mouse Rara; rat Rara

Ligands:
1. Endogenous: tretinoin (agonist, selective; pKd 9.4; human; PMID 8380496, 8264595, 10964567, 7791761, 10637371)
2. Approved drug: adapalene (agonist; pKi 6.0; human; PMID 8544175)
3. Approved drug: alitretinoin (agonist, non-selective; pKd 9.5; human; PMID 3184125, 7791761)
4. Approved drug: tamibarotene (agonist, selective; pEC50 7.3; human; PMID 20925433)
5. Approved drug: tamibarotene (agonist, selective; pIC50 6.9; human; PMID 3184125, 7791761, 10637371)
6. Approved drug: tazarotene (agonist, family selective; pEC50 7.2; human; PMID 19058965)
7. Approved drug: tretinoin (agonist; pEC50 7.8; human; PMID 19058965)
8. Approved drug: trifarotene (agonist; pEC50 6.3; human; PMID 29706423)
9. AGN193836 (agonist, selective; pKd 8.4; human; PMID 12372520)
10. BMS753 (agonist, selective; pKi 8.7; human; PMID 10421757)
11. CD666 (agonist; pKd 5.7; human; PMID 1323296)
12. Ro 40-6055 (agonist, selective; human; PMID 1656191)
13. Ro 40-6055 (agonist; pEC50 9.5; human; PMID 19058965)
14. TTNPB (agonist, selective; pIC50 7.4; human; PMID 8264595, 10964567, 7791761, 10637371)
15. [3H]9-cis-retinoic acid (agonist, full agonist; pKd 9.6; mouse; PMID 8380496)
16. AGN193109 (antagonist, inverse agonist; pIC50 8.7; human; PMID 8798442, 10777502, 10637371)
17. BMS-189532 (antagonist; pKd 7.6; human; PMID 9258350)
18. BMS493 (antagonist, inverse agonist; pIC50 8.4; human; PMID 11805839)
19. BMS614 (antagonist; pIC50 8.7; human; PMID 10882070, 10421757, 11805839)
20. Ro 41-5253 (antagonist, selective; pIC50 6.3-7.2; human; PMID 8264595, 1323127)
21. YCT-529 (antagonist, selective; pIC50 8.2; human; PMID 39756562)